Organism: Homo sapiens

Regulation collected from pathway and interaction resources:
TP53 (Cellular tumor antigen p53) induces transcription of [this gene product] [TransmiR; PMID 22751441, 27216701]
POU5F1 (POU domain, class 5, transcription factor 1) induces transcription of [this gene product] [TransmiR; PMID 27639189]
TP63 (Tumor protein 63) induces transcription of [this gene product] [TransmiR; PMID 22751441]
TP73 (Tumor protein p73) induces transcription of [this gene product] [TransmiR; PMID 22751441]

Target: hsa-miR-1246
Identifier: MIMAT0005898